MNXR122047: RXN-7812.c

Reaction: 4-prenylphlorisobutanophenone (MNXM10237) + diphosphate (MNXM11) = phlorisobutanophenone (MNXM12640) + dimethylallyl diphosphate (MNXM132)
Mass and charge balanced.
EC numbers: 2.5.1.-; 2.5.1.136 (2-acylphloroglucinol 4-prenyltransferase)

The same reaction in each source database:
- MetaCyc RXN-7812: prenyl diphosphate + phlorisobutanophenone => diphosphate + 4-prenylphlorisobutyrophenone + H+
- Rhea 51772: phlorisobutanophenone + dimethylallyl diphosphate = 4-prenylphlorisobutanophenone + diphosphate
- ModelSEED rxn24459 (RXN-7812.c): DMAPP + Phlorisobutyrophenone = PPi + H+ + 4-prenylphlorisobutyrophenone
